An enzyme

[Reaction]
(1) S-adenosyl-L-methionine + (S)-reticuline = S-adenosyl-L-homocysteine + (S)-tembetarine
(2) S-adenosyl-L-methionine + (S)-corytuberine = S-adenosyl-L-homocysteine + (S)-magnoflorine

[Reactions in KEGG]
S-Adenosyl-L-methionine + (S)-Reticuline <=> S-Adenosyl-L-homocysteine + (S)-Tembetarine (R11595)
(S)-Corytuberine + S-Adenosyl-L-methionine <=> Magnoflorine + S-Adenosyl-L-homocysteine (R08791)

[Substrates]
S-adenosyl-L-methionine; (S)-reticuline; (S)-corytuberine

[Products]
S-adenosyl-L-homocysteine; (S)-tembetarine; (S)-magnoflorine

[Pathways]
Isoquinoline alkaloid biosynthesis (map00950)
Biosynthesis of secondary metabolites (map01110)

Name of this enzyme: reticuline N-methyltransferase
EC 2.1.1.337
Class: Transferases > Transferring one-carbon groups > Methyltransferases
Systematic name: S-adenosyl-L-methionine:(S)-reticuline N-methyltransferase
Also called: RNMT

[Comment]
The enzyme from opium poppy (Papaver somniferum) can also methylate (R)-reticuline, tetrahydropapaverine, (S)-glaucine and (S)-bulbocapnine. It is involved in the biosynthesis of the quaternary benzylisoquinoline alkaloid magnoflorine.

[Orthologs]
reticuline N-methyltransferase (RNMT, K21580)

[History]
EC 2.1.1.337 created 2017

[References]
Morris JS and Facchini PJ. Isolation and Characterization of Reticuline N-Methyltransferase Involved in Biosynthesis of the Aporphine Alkaloid Magnoflorine in Opium Poppy. J Biol Chem 291:23416-23427 (2016) PMID:27634038
